Phenobarbital
Aves, Comparative Toxicogenomics Database, MeSH D010634

Phenobarbital results in increased expression of protein:
- CYP2C18, CYP2C23A (PMID 9972451)
